Pitavastatin Drug Metabolism Action Pathway (PW145853)

Organism: Homo sapiens
Category: Drug Action

Compounds and other labels in the diagram
Pitavastatin